Organism: Homo sapiens
Source: TRRUST v2
Content: regulatory links found by sentence-based text mining and checked by hand

Targets, direction not stated (1):
- ESR1 (estrogen receptor 1): PMID 16636675

Transcription factor: BARX2 (BARX homeobox 2)
